3',5'-cyclic AMP degradation: steps and enzymes across species

Class: Purine metabolism. Curated in 6 organisms.

Sub-pathway: AMP from 3',5'-cyclic AMP
Step 1 of 1:
- 3',5'-cyclic-AMP phosphodiesterase 4A (EC 3.1.4.53), 4 proteins: 3',5'-cyclic AMP + H2O = AMP + H(+)
- cAMP and cAMP-inhibited cGMP 3',5'-cyclic phosphodiesterase 10A (EC 3.1.4.17), 3 proteins: a nucleoside 3',5'-cyclic phosphate + H2O = a nucleoside 5'-phosphate + H(+); 3',5'-cyclic AMP + H2O = AMP + H(+); 3',5'-cyclic GMP + H2O = GMP + H(+)
- 3',5'-cyclic-AMP phosphodiesterase 4C (EC 3.1.4.53), 3 proteins: 3',5'-cyclic AMP + H2O = AMP + H(+)
- 3',5'-cyclic-AMP phosphodiesterase 4D (EC 3.1.4.53), 3 proteins: 3',5'-cyclic AMP + H2O = AMP + H(+)
- High affinity 3',5'-cyclic-AMP phosphodiesterase 7A (EC 3.1.4.53), 3 proteins: 3',5'-cyclic AMP + H2O = AMP + H(+)
- 3',5'-cyclic-AMP phosphodiesterase 4B (EC 3.1.4.53), 2 proteins: 3',5'-cyclic AMP + H2O = AMP + H(+)
- 3',5'-cyclic-AMP phosphodiesterase 7B (EC 3.1.4.53), 2 proteins: 3',5'-cyclic AMP + H2O = AMP + H(+)
- High affinity cAMP-specific and IBMX-insensitive 3',5'-cyclic phosphodiesterase 8A (EC 3.1.4.53), 2 proteins: 3',5'-cyclic AMP + H2O = AMP + H(+)
- High affinity cAMP-specific and IBMX-insensitive 3',5'-cyclic phosphodiesterase 8B (EC 3.1.4.53), 2 proteins: 3',5'-cyclic AMP + H2O = AMP + H(+)
- High affinity cAMP-specific and IBMX-insensitive 3',5'-cyclic phosphodiesterase 8 (EC 3.1.4.53), 1 protein: 3',5'-cyclic AMP + H2O = AMP + H(+)
- 3',5'-cyclic-AMP phosphodiesterase, isoform I (EC 3.1.4.53), 1 protein: 3',5'-cyclic AMP + H2O = AMP + H(+)
- 3',5'-cyclic-AMP phosphodiesterase (EC 3.1.4.53), 1 protein: 3',5'-cyclic AMP + H2O = AMP + H(+)
- 3',5'-cyclic-AMP phosphodiesterase, isoforms N/G (EC 3.1.4.53), 1 protein: 3',5'-cyclic AMP + H2O = AMP + H(+)
- 3',5'-cyclic-AMP phosphodiesterase, isoform F (EC 3.1.4.53), 1 protein: 3',5'-cyclic AMP + H2O = AMP + H(+)
- Dual 3',5'-cyclic-AMP and -GMP phosphodiesterase beta (EC 3.1.4.35, 3.1.4.53), 1 protein: 3',5'-cyclic GMP + H2O = GMP + H(+); 3',5'-cyclic AMP + H2O = AMP + H(+)
